Organism: Homo sapiens
Source: CollecTRI2
Regulator class: DNA-binding transcription factor
Content: signed links from curated resources and from text mining of abstracts (ExTRI2); counts in brackets are statements of an increase or a decrease

Activated targets (6):
- KPNA3 (karyopherin subunit alpha 3): ExTRI2; PMID 30098595
- CDKN2A (cyclin dependent kinase inhibitor 2A): TRRUST; PMID 14604992
- STAR (steroidogenic acute regulatory protein): ExTRI2; PMID 16740656
- FGL2 (fibrinogen like 2): ExTRI2; PMID 23616592
- EN1 (engrailed homeobox 1): ExTRI2, IntAct, GEREDB; PMID 14609955, 15310751, 24946904, 3620705
- HOXA10 (homeobox A10): ExTRI2; PMID 30545354

Repressed targets (5):
- FOXG1 (forkhead box G1): ExTRI2; PMID 22516202, 31680852
- CD44 (CD44 molecule (IN blood group)): TRRUST; PMID 14604992
- PLK1 (polo like kinase 1): NTNU Curated; PMID 15105433
- ST7 (suppression of tumorigenicity 7): SIGNOR, NTNU Curated (0 up, 3 down); PMID 15485929
- IL10 (interleukin 10): NTNU Curated; PMID 22336179

Targets with no sign in the literature, given a positive sign by the database's default rules (4):
- EN2 (engrailed homeobox 2): IntAct; PMID 14609955
- HOXA9 (homeobox A9): ExTRI2; PMID 29880802
- PPARG (peroxisome proliferator activated receptor gamma): NTNU Curated; PMID 15143161
- PRL (prolactin): NTNU Curated; PMID 21507896

Regulator: SMARCA1 (SNF2 related chromatin remodeling ATPase 1)
